MNXR157213: Exchange of Urocanate

Reaction: urocanate (MNXM1108291) [side 1] = urocanate (MNXM1108291) [side 2]
Mass and charge balanced. Transport between compartments.
Compounds:
- urocanate (MNXM1108291; chebi:27247), C6H5N2O2, charge -1, SMILES O=C([O-])C=CC1=CNC=N1

The same reaction in each source database:
- BiGG EX_urcan_e (Exchange of Urocanate): Urocanate C6H5N2O2 [model boundary] = Urocanate C6H5N2O2 [extracellular]
- BiGG URCANt (Transport of Urocanate): Urocanate C6H5N2O2 [extracellular] = Urocanate C6H5N2O2 [cytosol]
